Curated chemical-gene interactions, Comparative Toxicogenomics Database (part 1 of 2)
Organism: Mus musculus

The compound results in decreased expression of mRNA:
- Il10 (PMID 24465016)

The compound results in decreased activity of protein:
- Prkaa1 (PMID 20696287)

The compound results in decreased phosphorylation of protein:
- Prkaa1 (PMID 24465016)

The compound results in decreased expression of protein:
- Sirt1 (PMID 24465016)

The compound results in increased cleavage of protein:
- Srebf2 (PMID 29499335)

Interactions in context:
- the compound inhibits the reaction [Emodin results in decreased expression of ABCB11 mRNA] (PMID 30517764)
- the compound inhibits the reaction [Oleanolic Acid results in decreased expression of ABCB11 mRNA] (PMID 36846903)
- the compound inhibits the reaction [Oleanolic Acid results in decreased expression of ABCB11 protein] (PMID 36846903)
- the compound inhibits the reaction [Oleanolic Acid results in decreased expression of ABCC2 mRNA] (PMID 36846903)
- the compound inhibits the reaction [Oleanolic Acid results in decreased expression of ABCC2 protein] (PMID 36846903)
- the compound inhibits the reaction [nuciferine results in decreased expression of ACACA mRNA] (PMID 35565866)
- the compound inhibits the reaction [ADIPOQ protein inhibits the reaction [Iron-Dextran Complex results in increased activity of CASP3 protein]] (PMID 20709802)
- the compound inhibits the reaction [ADIPOQ protein promotes the reaction [[PPARA protein binds to HMOX1 promoter] which results in increased expression of HMOX1 mRNA]] (PMID 20709802)
- the compound inhibits the reaction [ADIPOQ protein results in increased expression of and results in increased activity of HMOX1 protein] (PMID 20709802)
- the compound inhibits the reaction [ADIPOQ protein results in increased expression of BCL2L1 protein] (PMID 20709802)
- [the compound inhibits the reaction [ADIPOQ protein results in increased expression of BCL2L1 protein]] which results in increased activity of CASP3 protein (PMID 20709802)
- the compound inhibits the reaction [ADIPOQ protein results in increased phosphorylation of and results in increased activity of PPARA protein] (PMID 20709802)
- the compound inhibits the reaction [Resveratrol results in increased expression of ADIPOQ protein] (PMID 20980258)
- the compound inhibits the reaction [Resveratrol inhibits the reaction [AGT protein results in increased activity of RHOA protein]] (PMID 24965170)
- the compound inhibits the reaction [Resveratrol inhibits the reaction [AGT protein results in increased phosphorylation of PPP1R12A protein]] (PMID 24965170)
- [the compound co-treated with Quercetin] inhibits the reaction [[TNF protein co-treated with INS1 protein] results in decreased expression of AKT1 protein] (PMID 23439570)
- the compound inhibits the reaction [4-hydroxyisoleucine inhibits the reaction [TNF protein results in decreased phosphorylation of AKT1 protein]] (PMID 26887316)
- the compound inhibits the reaction [cordycepin results in decreased phosphorylation of AKT1 protein] (PMID 19940154)
- the compound inhibits the reaction [Bezafibrate results in increased expression of ALPL mRNA] (PMID 21499286)
- the compound inhibits the reaction [MAF1 protein inhibits the reaction [Sevoflurane results in decreased expression of ARG1 mRNA]] (PMID 35430185)
- the compound inhibits the reaction [nuciferine results in increased expression of AZGP1 mRNA] (PMID 35565866)
- the compound inhibits the reaction [sophoricoside inhibits the reaction [1-Methyl-4-phenylpyridinium results in increased expression of BAX protein]] (PMID 37741537)
- the compound inhibits the reaction [sophoricoside inhibits the reaction [1-Methyl-4-phenylpyridinium results in decreased expression of BCL2 protein]] (PMID 37741537)
- the compound inhibits the reaction [asperuloside promotes the reaction [Cyclophosphamide results in increased expression of BECN1 protein]] (PMID 38348709)
- the compound inhibits the reaction [Cyclophosphamide results in increased expression of BECN1 protein] (PMID 38348709)
- the compound inhibits the reaction [graphene oxide results in increased expression of BECN1 protein] (PMID 32430275)
- the compound inhibits the reaction [Bezafibrate results in increased expression of BMP2 mRNA] (PMID 21499286)
- the compound inhibits the reaction [HU 308 inhibits the reaction [[Dextran Sulfate co-treated with Lipopolysaccharides] results in increased cleavage of CASP1 protein]] (PMID 27611972)
- the compound inhibits the reaction [pseudolaric acid B results in increased cleavage of CASP3 protein] (PMID 37244295)
- the compound inhibits the reaction [tetrabromobisphenol A results in increased activity of CASP3 protein] (PMID 39586487)
- the compound inhibits the reaction [tetrabromobisphenol A results in increased cleavage of CASP3 protein] (PMID 39586487)
- the compound inhibits the reaction [tetrabromobisphenol A results in increased cleavage of CASP7 protein] (PMID 39586487)
- the compound inhibits the reaction [AICA ribonucleotide inhibits the reaction [Lipopolysaccharides results in increased expression of CCL2 mRNA]] (PMID 24465016)
- the compound inhibits the reaction [AICA ribonucleotide results in decreased expression of CCL2 mRNA] (PMID 24465016)
- the compound inhibits the reaction [Quercetin results in decreased expression of CCL2 mRNA] (PMID 24465016)
- the compound inhibits the reaction [14-deoxy-11,12-didehydroandrographolide inhibits the reaction [[1-Methyl-3-isobutylxanthine co-treated with Dexamethasone co-treated with INS1 protein] results in increased phosphorylation of CCND1 protein]] (PMID 30248417)
- the compound inhibits the reaction [MAF1 protein inhibits the reaction [Sevoflurane results in increased expression of CD86 mRNA]] (PMID 35430185)
- the compound inhibits the reaction [14-deoxy-11,12-didehydroandrographolide inhibits the reaction [[1-Methyl-3-isobutylxanthine co-treated with Dexamethasone co-treated with INS1 protein] results in increased phosphorylation of CDK2 protein]] (PMID 30248417)
- the compound inhibits the reaction [14-deoxy-11,12-didehydroandrographolide inhibits the reaction [[1-Methyl-3-isobutylxanthine co-treated with Dexamethasone co-treated with INS1 protein] results in increased phosphorylation of CDK6 protein]] (PMID 30248417)
- the compound inhibits the reaction [rotenoisin A inhibits the reaction [[INS1 protein co-treated with Dexamethasone co-treated with 1-Methyl-3-isobutylxanthine] results in increased expression of CEBPB protein]] (PMID 30446312)
- the compound inhibits the reaction [AICA ribonucleotide results in increased expression of CPT1A mRNA] (PMID 24465016)
- the compound inhibits the reaction [Quercetin inhibits the reaction [Lipopolysaccharides results in decreased expression of CPT1A mRNA]] (PMID 24465016)
- the compound inhibits the reaction [salvianolic acid A inhibits the reaction [Fatty Acids, Nonesterified results in decreased expression of CPT1A protein]] (PMID 39047806)
- the compound inhibits the reaction [asperuloside inhibits the reaction [Cyclophosphamide results in decreased expression of CSF2 protein]] (PMID 38348709)
- the compound inhibits the reaction [Resveratrol results in increased expression of CYCS protein] (PMID 25761413)
- the compound inhibits the reaction [tetrabromobisphenol A results in increased expression of DDIT3 protein] (PMID 39586487)
- the compound inhibits the reaction [pseudolaric acid B results in increased phosphorylation of DNM1L protein] (PMID 37244295)
- the compound inhibits the reaction [14-deoxy-11,12-didehydroandrographolide inhibits the reaction [[1-Methyl-3-isobutylxanthine co-treated with Dexamethasone co-treated with INS1 protein] results in increased phosphorylation of EIF4EBP1 protein]] (PMID 30248417)
- the compound inhibits the reaction [cordycepin results in decreased phosphorylation of EIF4EBP1 protein] (PMID 19940154)
- the compound inhibits the reaction [asperuloside inhibits the reaction [Cyclophosphamide results in decreased expression of EPO protein]] (PMID 38348709)
- the compound inhibits the reaction [cinnamaldehyde results in decreased expression of FAS mRNA] (PMID 21401097)
- the compound inhibits the reaction [nuciferine results in decreased expression of FASN mRNA] (PMID 35565866)
- the compound inhibits the reaction [nuciferine results in increased expression of FGF21 mRNA] (PMID 35565866)
- the compound inhibits the reaction [Cadmium results in increased phosphorylation of FOXO3 protein] (PMID 27492225)
- [Acetaminophen co-treated with amlexanox co-treated with the compound] affects the expression of GCLC mRNA (PMID 31697998)
- [Acetaminophen co-treated with amlexanox co-treated with the compound] affects the expression of GCLM mRNA (PMID 31697998)
- the compound inhibits the reaction [amlexanox inhibits the reaction [Acetaminophen results in increased expression of GPT protein]] (PMID 31697998)
- the compound inhibits the reaction [Oleanolic Acid results in increased expression of GPT protein] (PMID 36846903)
- the compound inhibits the reaction [[Resveratrol results in increased phosphorylation of GSK3B protein] which results in increased uptake of Glucose] (PMID 22180358)
- the compound inhibits the reaction [Resveratrol results in increased expression of GSTK1 protein] (PMID 20980258)
- the compound inhibits the reaction [[amlexanox co-treated with Acetaminophen] results in increased expression of HMOX1 mRNA] (PMID 31697998)
- the compound inhibits the reaction [MAF1 protein inhibits the reaction [Sevoflurane results in increased expression of IFNG mRNA]] (PMID 35430185)
- the compound inhibits the reaction [salvianolic acid A inhibits the reaction [Fatty Acids, Nonesterified results in decreased expression of IGFBP1 protein]] (PMID 39047806)
- the compound inhibits the reaction [Lipopolysaccharides results in increased expression of IL10 mRNA] (PMID 24465016)
- the compound inhibits the reaction [MAF1 protein inhibits the reaction [Sevoflurane results in decreased secretion of IL10 protein]] (PMID 35430185)
- the compound inhibits the reaction [Quercetin promotes the reaction [Lipopolysaccharides results in increased expression of IL10 mRNA]] (PMID 24465016)
- the compound inhibits the reaction [Quercetin results in increased expression of IL10 mRNA] (PMID 24465016)
- the compound inhibits the reaction [AICA ribonucleotide inhibits the reaction [Lipopolysaccharides results in increased expression of IL1B mRNA]] (PMID 24465016)
- the compound inhibits the reaction [AICA ribonucleotide results in decreased expression of IL1B mRNA] (PMID 24465016)
- the compound inhibits the reaction [HU 308 inhibits the reaction [[Dextran Sulfate co-treated with Lipopolysaccharides] results in increased expression of IL1B protein]] (PMID 27611972)
- the compound inhibits the reaction [MAF1 protein inhibits the reaction [Sevoflurane results in increased secretion of IL1B protein]] (PMID 35430185)
- the compound inhibits the reaction [Quercetin inhibits the reaction [Lipopolysaccharides results in increased expression of IL1B mRNA]] (PMID 24465016)
- the compound inhibits the reaction [Quercetin results in decreased expression of IL1B mRNA] (PMID 24465016)
- the compound inhibits the reaction [Resveratrol inhibits the reaction [Morphine results in increased expression of IL1B protein]] (PMID 24756886)
- the compound promotes the reaction [Lipopolysaccharides results in increased expression of IL1B mRNA] (PMID 24465016)
- the compound affects the reaction [IL22 protein inhibits the reaction [Bucladesine results in increased abundance of Glucose]] (PMID 26064446)
- the compound inhibits the reaction [IL22 protein results in decreased abundance of Glucose] (PMID 26064446)
- the compound inhibits the reaction [AICA ribonucleotide inhibits the reaction [Lipopolysaccharides results in increased expression of IL6 mRNA]] (PMID 24465016)
- the compound inhibits the reaction [AICA ribonucleotide results in decreased expression of IL6 mRNA] (PMID 24465016)
- the compound inhibits the reaction [MAF1 protein inhibits the reaction [Sevoflurane results in increased secretion of IL6 protein]] (PMID 35430185)
- the compound inhibits the reaction [Metformin inhibits the reaction [lipopolysaccharide, E coli O55-B5 results in increased expression of IL6 protein]] (PMID 29859833)
- the compound inhibits the reaction [Quercetin inhibits the reaction [Lipopolysaccharides results in increased expression of IL6 mRNA]] (PMID 24465016)
- the compound inhibits the reaction [Resveratrol inhibits the reaction [Morphine results in increased expression of IL6 protein]] (PMID 24756886)
- the compound inhibits the reaction [[14-deoxy-11,12-didehydroandrographolide co-treated with 1-Methyl-3-isobutylxanthine co-treated with Dexamethasone co-treated with INS1 protein] results in increased phosphorylation of RPTOR protein] (PMID 30248417)
- the compound inhibits the reaction [14-deoxy-11,12-didehydroandrographolide inhibits the reaction [[1-Methyl-3-isobutylxanthine co-treated with Dexamethasone co-treated with INS1 protein] results in increased phosphorylation of RPS6KB1 protein]] (PMID 30248417)
- the compound inhibits the reaction [Quercetin inhibits the reaction [INS1 protein affects the localization of SLC2A4 protein]] (PMID 24343960)
- the compound inhibits the reaction [Quercetin inhibits the reaction [INS1 protein results in increased phosphorylation of TBC1D4 protein]] (PMID 24343960)
- the compound inhibits the reaction [Quercetin inhibits the reaction [INS1 protein results in increased uptake of Deoxyglucose]] (PMID 26627467)
- the compound inhibits the reaction [Quercetin inhibits the reaction [[TNF protein co-treated with INS1 protein] results in increased expression of NOS2 protein]] (PMID 23439570)
- the compound inhibits the reaction [Quercetin inhibits the reaction [[TNF protein co-treated with INS1 protein] results in increased expression of RELA protein]] (PMID 23439570)
- the compound inhibits the reaction [rotenoisin A inhibits the reaction [[INS1 protein co-treated with Dexamethasone co-treated with 1-Methyl-3-isobutylxanthine] results in increased expression of PPARG protein]] (PMID 30446312)
- asperuloside inhibits the reaction [[the compound co-treated with Cyclophosphamide] results in decreased expression of KIT protein] (PMID 38348709)
- [the compound co-treated with Cyclophosphamide] results in decreased expression of KIT protein (PMID 38348709)
- the compound inhibits the reaction [MAF1 protein inhibits the reaction [Sevoflurane results in decreased expression of MRC1 mRNA]] (PMID 35430185)
- the compound inhibits the reaction [MAF1 protein inhibits the reaction [Sevoflurane results in decreased expression of TGFB1 mRNA]] (PMID 35430185)
- the compound inhibits the reaction [MAF1 protein inhibits the reaction [Sevoflurane results in increased expression of NOS2 mRNA]] (PMID 35430185)
- the compound inhibits the reaction [MAF1 protein inhibits the reaction [Sevoflurane results in increased secretion of TNF protein]] (PMID 35430185)
- the compound inhibits the reaction [asperuloside promotes the reaction [Cyclophosphamide results in increased lipidation of MAP1LC3B protein]] (PMID 38348709)
- the compound inhibits the reaction [Cyclophosphamide results in increased lipidation of MAP1LC3B protein] (PMID 38348709)
- the compound inhibits the reaction [pseudolaric acid B results in increased phosphorylation of MAPK8 protein] (PMID 37244295)
- the compound inhibits the reaction [Resveratrol results in increased expression of MFN2 mRNA] (PMID 17438283)
- the compound inhibits the reaction [AICA ribonucleotide results in increased expression of MGL2 mRNA] (PMID 24465016)
- the compound inhibits the reaction [Quercetin inhibits the reaction [Lipopolysaccharides results in decreased expression of MGL2 mRNA]] (PMID 24465016)
- Alpha-Amanitin inhibits the reaction [the compound results in increased expression of and results in increased phosphorylation of MTOR protein] (PMID 37329965)
- asperuloside inhibits the reaction [the compound promotes the reaction [Cyclophosphamide results in increased phosphorylation of MTOR protein]] (PMID 38348709)
- the compound inhibits the reaction [Cadmium results in decreased phosphorylation of MTOR protein] (PMID 21767558)
- the compound inhibits the reaction [Cyclophosphamide results in increased phosphorylation of MTOR protein] (PMID 38348709)
- the compound inhibits the reaction [graphene oxide results in decreased phosphorylation of MTOR protein] (PMID 32430275)
- the compound inhibits the reaction [nuciferine inhibits the reaction [lipopolysaccharide, E coli O55-B5 results in increased phosphorylation of MTOR protein]] (PMID 37734199)
- the compound inhibits the reaction [Zearalenone results in decreased phosphorylation of MTOR protein] (PMID 31982503)
- the compound promotes the reaction [Cyclophosphamide results in increased phosphorylation of MTOR protein] (PMID 38348709)
- the compound results in increased expression of and results in increased phosphorylation of MTOR protein (PMID 37329965)
- the compound inhibits the reaction [[4-hydroxy-3-(4-(2-hydroxyphenyl)phenyl)-6-oxo-7H-thieno(2,3-b)pyridine-5-carbonitrile co-treated with Lipopolysaccharides] results in increased expression of MYD88 protein] (PMID 28096963)
- the compound inhibits the reaction [amlexanox inhibits the reaction [Acetaminophen results in decreased expression of NFE2L2 protein]] (PMID 31697998)
- the compound inhibits the reaction [Lipopolysaccharides results in increased localization of NFKB1 protein] (PMID 22025971)
- the compound inhibits the reaction [AICA ribonucleotide inhibits the reaction [Lipopolysaccharides results in increased expression of NOS2 mRNA]] (PMID 24465016)
- the compound inhibits the reaction [Quercetin inhibits the reaction [Lipopolysaccharides results in increased expression of NOS2 mRNA]] (PMID 24465016)
- the compound inhibits the reaction [Quercetin results in decreased expression of NOS2 mRNA] (PMID 24465016)
- the compound inhibits the reaction [Resveratrol inhibits the reaction [Morphine results in increased expression of NOS2 protein]] (PMID 24756886)
- the compound inhibits the reaction [Bezafibrate results in increased phosphorylation of NOS3 protein] (PMID 21499286)
- the compound inhibits the reaction [[Bezafibrate results in increased phosphorylation of NOS3 protein] which results in increased abundance of Nitric Oxide] (PMID 21499286)
- the compound affects the reaction [bisphenol A affects the expression of NPY mRNA] (PMID 32960947)
- the compound inhibits the reaction [[Acetaminophen co-treated with amlexanox] affects the expression of NQO1 mRNA] (PMID 31697998)
- the compound inhibits the reaction [Oleanolic Acid results in decreased expression of NR1H4 mRNA] (PMID 36846903)

Compound: dorsomorphin (MeSH C516138)
